PBX1: pathway-derived functional interactions
Reactome functional interaction network. Organism: Homo sapiens.

- PBX1 acts on and is inhibited (-) by [activation, inhibition, same reaction] EGR2.
- PBX1 acts on and is inhibited (-) by [activation, inhibition] HOXB3, NR3C1.
- PBX1 is acted on by [expression control, same reaction] POU2F1.
- PBX1 is acted on by [expression control] CEBPB, ELK1, ETS1, FOXA1, FOXA2.
- PBX1 is functionally linked, without direction, to [same complex, same reaction, shared input] ASH2L, DPY30, H3-3A, H3C1, H3C15, H4C1, KDM6A, KMT2C, KMT2D, NCOA6, PAGR1, PAXIP1, POLR2A, POLR2B, POLR2C, POLR2D, POLR2E, POLR2F, POLR2G, POLR2H, POLR2I, POLR2J, POLR2K, POLR2L, RBBP5, WDR5.
- PBX1 is functionally linked, without direction, to [same complex, shared input] FOXP1, HOXB1, KLF4, MAFB, MEIS1, NANOG, POU5F1, SMAD2, SMAD4, SOX2.
- PBX1 is functionally linked, without direction, to [same complex] CTCF, PKNOX1.
- PBX1 is functionally linked, without direction, to [same reaction, shared input] EP300, NCOA3, RARA, RARG, RXRA.
- PBX1 is functionally linked, without direction, to [same reaction] EPAS1, PIAS2, ZIC3.